Agonism, Estrogen receptor leads to Altered, Reproductive behaviour
Key event relationship 126, AOP-Wiki
Upstream event: Agonism, Estrogen receptor
Downstream event: Altered, Reproductive behaviour

Part of:
- Estrogen receptor agonism leading to reproductive dysfunction (AOP 29)